The relation between macrophages and obesity or diabetes
Glutamine Metabolism in Macrophages: A Novel Target for Obesity/Type 2 Diabetes. Wenkai Ren, et al. Adv Nutr. 2019 Mar;10(2):321-330. PMC6416106, F1

The relation between macrophages and obesity or diabetes. After activation of IRF/STAT-1 by stimulation with IFN-γ and LPS, macrophages convert to inflammatory macrophages (M1 macrophages), which are characterized by production of NO from arginine through iNOS activity, enhanced glycolysis, PPP flux, fatty acid synthesis, and impaired OXPHOS and TCA cycle activities. Anti-inflammatory macrophages (M2 macrophages, activation of IRF/STAT-6 with IL-4 stimulation) produce polyamines from arginine by arginase-1 and ornithine decarboxylase 1 and are characterized by OXPHOS, FAO, and less glycolysis and PPP. In lean adipose tissue, macrophages have an M2 phenotype and have critical roles in clearing cellular debris and lipid buffering, whereas macrophages in obese adipose tissue are M1 macrophages, which are activated by cytokines in the microenvironment of adipose tissues of obese individuals (1) and, in turn exacerbate inflammation in adipose tissue and trigger insulin resistance, as well as promote the development of metabolic syndrome associated with obesity (2). The blue pathway indicates activity in an impaired situation. FAO, fatty acid oxidation; iNOS, inducible NO synthase; IRF, interferon regulatory factor; OXPHOS, oxidative phosphorylation; PPP, pentose phosphate pathway; STAT, signal transducer and activator of transcription; TCA, tricarboxylic acid.

Candidate Homo sapiens genes, from OCR of the figure and alias matching: TRIM63, IL4, STAT6, IRF6, IL10
